Organism: Sinorhizobium fredii (strain NBRC 101917 / NGR234)

Sub-pathway: 7,8-dihydroneopterin triphosphate from GTP
Step 1 of 1: GTP cyclohydrolase 1, gene folE (NGR_c12570), UniProt C3MB45, EC 3.5.4.16
  GTP + H2O = 7,8-dihydroneopterin 3'-triphosphate + formate + H(+) [RHEA:17473]
  Evidence for the pathway: by sequence model

Pathway: 7,8-dihydroneopterin triphosphate biosynthesis (cofactor biosynthesis) in Sinorhizobium fredii (strain NBRC 101917 / NGR234).
